Defective TPR may confer susceptibility towards thyroid papillary carcinoma (TPC)

Organism: Homo sapiens
Source: Reactome R-HSA-5619107

Parent pathway: SLC transporter disorders

The nuclear pore complex (NPC) trafficks cargo across the nuclear membrane. Nucleoprotein TPR functions as a scaffolding element in the nuclear phase of the NPC essential for normal nucleocytoplasmic transport of proteins and mRNAs. The complex glucokinase (GCK1) and glucokinase regulatory protein (GKRP) can be translocated to the nucleus via the NPC. Defects in TPR may confer susceptibility towards thyroid papillary carcinona (TPC; MIM:18850), a common tumor of the thyroid that typically arises as an irregular, solid or cystic mass from otherwise normal thyroid tissue (Vriens et al. 2009, Bonora et al. 2010).
Evidence (PubMed): 20001717, 20628519

Steps:

Step 1. Defective NPC does not transport GCK1:GKRP from cytosol to nucleoplasm
The nuclear pore complex (NPC) trafficks cargo across the nuclear membrane. Nucleoprotein TPR functions as a scaffolding element in the nuclear phase of the NPC essential for normal nucleocytoplasmic transport of proteins and mRNAs. The complex glucokinase (GCK1) and glucokinase regulatory protein (GKRP) can be translocated to the nucleus via the NPC. Defects in TPR may confer susceptibility towards thyroid papillary carcinona (TPC; MIM:18850), a common tumor of the thyroid that typically arises as an irregular, solid or cystic mass from otherwise normal thyroid tissue. Mutations in TPR that can confer susceptibility to TPC are L458P and M489P (Hase et al. 2001, Hase & Cordes 2003).
Failed reaction: it does not take place, and no products form. Normal inputs: GCK1:GCKR complex
Takes place in: cytosol
Defective catalyst: Defective NPC [nuclear envelope], lacking its normal structural constituent of nuclear pore
Where:
  GCK1:GCKR complex = complex of GCKR, GCK
  Defective NPC = complex of 16 NUP210, 32 Nup107-160 complex, Nup62 Complex, 8 POM121, 32 Nup50, 8 Nup153, 32 Nup155, 8 AAAS(1-546), 8 Nup214, 48 RAE1, 8 NUP98, 8 Nup188, 16 TPR mutants, 32 Nup93, 8 RANBP2, 16 NUPL2 (NUP42), 16 Nup205, 16 NUP35, 24 NDC1, 32 Nup88, 16 SEH1L-2
  Nup107-160 complex = complex of Nup107, SEC13, NUP98-5, Nup37, Nup133, SEH1L-1, Nup85, Nup160, Nup43
  Nup62 Complex = complex of Nup62, Nup54, NUP58
  NUP58 = any of NUP58-1, NUP58-2
  POM121 = any of POM121, POM121C
  NUP98 = any of NUP98-4, NUP98-3
  TPR mutants = any of TPR L458P, TPR M489P
Evidence (PubMed): 11514627, 12802065

Participating genes (32): AAAS, GCK, GCKR, NDC1, NUP107, NUP133, NUP153, NUP155, NUP160, NUP188, NUP205, NUP210, NUP214, NUP35, NUP37, NUP42, NUP43, NUP50, NUP54, NUP58, NUP62, NUP85, NUP88, NUP93, NUP98, POM121, POM121C, RAE1, RANBP2, SEC13, SEH1L, TPR